MNXR121924: RXN-7248.c

Reaction: 1D-myo-inositol 1,2,3-trisphosphate + phosphate = 1D-myo-inositol 1,2,3,6-tetrakisphosphate + H2O
Mass and charge balanced.
EC numbers: 3.1.3.62 (multiple inositol-polyphosphate phosphatase)

The same reaction in each source database:
- MetaCyc RXN-7248: D-myo-inositol (1,2,3,6) tetrakisphosphate + H2O => D-myo-inositol (1,2,3) trisphosphate + phosphate
- Rhea 77123: 1D-myo-inositol 1,2,3,6-tetrakisphosphate + H2O = 1D-myo-inositol 1,2,3-trisphosphate + phosphate
- ModelSEED rxn24272 (RXN-7248.c): H2O + 1D-myo-inositol (1,2,3,6) tetrakisphosphate = Phosphate + 1D-myo-inositol (1,2,3) trisphosphate
- ModelSEED rxn30893 (RXN-7248; reac_919): H2O + 1D-myo-inositol (1,2,3,6) tetrakisphosphate = Phosphate + 1D-myo-inositol (1,2,3) trisphosphate
- ModelSEED rxn33073 (RXN-7248; rxn1244_p): H2O + 1D-myo-inositol (1,2,3,6) tetrakisphosphate = Phosphate + 1D-myo-inositol (1,2,3) trisphosphate
- ModelSEED rxn33171 (RXN-7248; rxn1244_v): H2O + 1D-myo-inositol (1,2,3,6) tetrakisphosphate = Phosphate + 1D-myo-inositol (1,2,3) trisphosphate
